Regulator: PAX5
Type: protein
Organism: Homo sapiens
Identifier: Q02548
Protein name: Paired box protein Pax-5

Targets:
- PAX5 down-regulates the activity of BZLF1 (Lytic switch protein BZLF1, Human herpesvirus 4 strain B95-8) by binding. PMID 23678172
- PAX5 down-regulates the activity of TLE4 by binding. PMID 10811620
- PAX5 down-regulates the quantity of PRDM1 by transcriptional regulation. PMID 9120274